Aldono-1,5-lactone (cpd31228) in ModelSEED biochemistry

formula C5H7O5R, charge 0; SMILES *C1OC(=O)C(O)C(O)C1O

KEGG C20616; ChEBI 140380

Formed in:
- NAD + Aldopyranose <=> NADH + H+ + Aldono-1,5-lactone (rxn40226)
- NADP + Aldopyranose <=> NADPH + H+ + Aldono-1,5-lactone (rxn40227)
- NAD + an aldopyranose <=> NADH + H+ + Aldono-1,5-lactone (rxn49020)
- NADP + an aldopyranose <=> NADPH + H+ + Aldono-1,5-lactone (rxn50525)